Reaction catalysed:
- 7-aminomethyl-7-carbaguanine + 2 NADP(+) = 7-cyano-7-carbaguanine + 2 NADPH + 3 H(+)
Rhea reactions: 7-aminomethyl-7-carbaguanine + 2 NADP(+) = 7-cyano-7-carbaguanine + 2 NADPH + 3 H(+) (RHEA:13409)
Pathways recorded on its proteins:
- tRNA modification; tRNA-queuosine biosynthesis (417)

Swiss-Prot proteins (417 in 417 organisms):
- Acaryochloris marina (strain MBIC 11017): queF (B0CDX9)
- Acidiphilium cryptum (strain JF-5): queF (A5FY70)
- Acidithiobacillus ferrooxidans (strain ATCC 23270 / DSM 14882 / CIP 104768 / NCIMB 8455) (Ferrobacillus ferrooxidans (strain ATCC 23270)): queF (B7J648)
- Acidithiobacillus ferrooxidans (strain ATCC 53993 / BNL-5-31) (Leptospirillum ferrooxidans (ATCC 53993)): queF (B5EP57)
- Acidovorax ebreus (strain TPSY) (Diaphorobacter sp. (strain TPSY)): queF (B9MDS3)
- Acidovorax sp. (strain JS42): queF (A1WAZ1)
- Acinetobacter baumannii (strain AB0057): queF (B7I3J1)
- Acinetobacter baumannii (strain AB307-0294): queF (B7GZQ9)
- Acinetobacter baumannii (strain ACICU): queF (B2HUZ6)
- Acinetobacter baumannii (strain ATCC 17978 / DSM 105126 / CIP 53.77 / LMG 1025 / NCDC KC755 / 5377): queF (A3M741)
- Acinetobacter baumannii (strain AYE): queF (B0VBC6)
- Acinetobacter baumannii (strain SDF): queF (B0VUX1)
- Acinetobacter baylyi (strain ATCC 33305 / BD413 / ADP1): queF (Q6FA61)
- Actinobacillus pleuropneumoniae serotype 3 (strain JL03): queF (B0BPC7)
- Actinobacillus pleuropneumoniae serotype 5b (strain L20): queF (A3N0K4)
- Actinobacillus pleuropneumoniae serotype 7 (strain AP76): queF (B3H1I1)
- Actinobacillus succinogenes (strain ATCC 55618 / DSM 22257 / CCUG 43843 / 130Z): queF (A6VNL8)
- Aeromonas salmonicida (strain A449): queF (A4SQJ9)
- Agrobacterium fabrum (strain C58 / ATCC 33970) (Agrobacterium tumefaciens (strain C58)): queF (Q8UD54)
- Albidiferax ferrireducens (strain ATCC BAA-621 / DSM 15236 / T118) (Rhodoferax ferrireducens): queF (Q21VW6)
- Alcanivorax borkumensis (strain ATCC 700651 / DSM 11573 / NCIMB 13689 / SK2): queF (Q0VR70)
- Aliivibrio fischeri (strain ATCC 700601 / ES114) (Vibrio fischeri): queF (Q5E7A3)
- Aliivibrio fischeri (strain MJ11) (Vibrio fischeri): queF (B5FAU1)
- Aliivibrio salmonicida (strain LFI1238) (Vibrio salmonicida (strain LFI1238)): queF (B6EGG7)
- Alkalilimnicola ehrlichii (strain ATCC BAA-1101 / DSM 17681 / MLHE-1): queF (Q0AAV5)
- Alkaliphilus metalliredigens (strain QYMF): queF (A6TWD9)
- Anaeromyxobacter dehalogenans (strain 2CP-C): queF (Q2IH01)
- Anaeromyxobacter dehalogenans (strain ATCC BAA-258 / DSM 21875 / 2CP-1): queF (B8JAR2)
- Anaeromyxobacter sp. (strain Fw109-5): queF (A7H750)
- Anaeromyxobacter sp. (strain K): queF (B4UI08)
- Aquifex aeolicus (strain VF5): queF (O67073)
- Aromatoleum aromaticum (strain DSM 19018 / LMG 30748 / EbN1) (Azoarcus sp. (strain EbN1)): queF (Q5P6G9)
- Azoarcus olearius: queF (A1KBB9)
- Azotobacter vinelandii (strain DJ / ATCC BAA-1303): queF (C1DRN1)
- Bacillus anthracis: queF (Q81TC4)
- Bacillus anthracis (strain A0248): queF (C3P4F9)
- Bacillus anthracis (strain CDC 684 / NRRL 3495): queF (C3LAK7)
- Bacillus cereus (strain 03BB102): queF (C1EM52)
- Bacillus cereus (strain AH187): queF (B7HK66)
- Bacillus cereus (strain AH820): queF (B7JFS7)
- Bacillus cereus (strain ATCC 10987 / NRS 248): queF (Q73BF7)
- Bacillus cereus (strain ATCC 14579 / DSM 31 / CCUG 7414 / JCM 2152 / NBRC 15305 / NCIMB 9373 / NCTC 2599 / NRRL B-3711): queF (Q81G66)
- Bacillus cereus (strain B4264): queF (B7HH99)
- Bacillus cereus (strain G9842): queF (B7IN38)
- Bacillus cereus (strain Q1): queF (B9IUT3)
- Bacillus cereus (strain ZK / E33L): queF (Q63E28)
- Bacillus cytotoxicus (strain DSM 22905 / CIP 110041 / 391-98 / NVH 391-98): queF (A7GMN5)
- Bacillus licheniformis (strain ATCC 14580 / DSM 13 / JCM 2505 / CCUG 7422 / NBRC 12200 / NCIMB 9375 / NCTC 10341 / NRRL NRS-1264 / Gibson 46): queF (Q65KI3)
- Bacillus mycoides (strain KBAB4) (Bacillus weihenstephanensis): queF (A9VKS1)
- Bacillus pumilus (strain SAFR-032): queF (A8FCI2)
- Bacillus subtilis (strain 168): queF (O31678)
- Bacillus thuringiensis subsp. konkukian (strain 97-27): queF (Q6HLK3)
- Bacillus velezensis (strain DSM 23117 / BGSC 10A6 / LMG 26770 / FZB42) (Bacillus amyloliquefaciens subsp. plantarum): queF (A7Z3Y9)
- Bacteroides fragilis (strain ATCC 25285 / DSM 2151 / CCUG 4856 / JCM 11019 / LMG 10263 / NCTC 9343 / Onslow / VPI 2553 / EN-2): queF (Q5LFI5)
- Bacteroides fragilis (strain YCH46): queF (Q64WA9)
- Bacteroides thetaiotaomicron (strain ATCC 29148 / DSM 2079 / JCM 5827 / CCUG 10774 / NCTC 10582 / VPI-5482 / E50): queF (Q8A7G0)
- Baumannia cicadellinicola subsp. Homalodisca coagulata: queF (Q1LSV9)
- Bdellovibrio bacteriovorus (strain ATCC 15356 / DSM 50701 / NCIMB 9529 / HD100): queF (Q6MRJ2)
- Bordetella avium (strain 197N): queF (Q2KXN2)
- Bordetella bronchiseptica (strain ATCC BAA-588 / NCTC 13252 / RB50) (Alcaligenes bronchisepticus): queF (Q7WH69)
- Bordetella parapertussis (strain 12822 / ATCC BAA-587 / NCTC 13253): queF (Q7W9J1)
- Bordetella pertussis (strain Tohama I / ATCC BAA-589 / NCTC 13251): queF (Q7VWV5)
- Bradyrhizobium diazoefficiens (strain JCM 10833 / BCRC 13528 / IAM 13628 / NBRC 14792 / USDA 110): queF (Q89KV4)
- Bradyrhizobium sp. (strain BTAi1 / ATCC BAA-1182): queF (A5EK14)
- Bradyrhizobium sp. (strain ORS 278): queF (A4YVC1)
- Brucella abortus (strain 2308): queF (Q2YRW5)
- Brucella abortus (strain S19): queF (B2S630)
- Brucella abortus biovar 1 (strain 9-941): queF (Q57CV7)
- Brucella anthropi (strain ATCC 49188 / DSM 6882 / CCUG 24695 / JCM 21032 / LMG 3331 / NBRC 15819 / NCTC 12168 / Alc 37) (Ochrobactrum anthropi): queF (A6X0G9)
- Brucella canis (strain ATCC 23365 / NCTC 10854 / RM-666): queF (A9M5J8)
- Brucella melitensis biotype 1 (strain ATCC 23456 / CCUG 17765 / NCTC 10094 / 16M): queF (Q8YHJ4)
- Brucella melitensis biotype 2 (strain ATCC 23457): queF (C0RJF0)
- Brucella ovis (strain ATCC 25840 / 63/290 / NCTC 10512): queF (A5VQV8)
- Brucella suis (strain ATCC 23445 / NCTC 10510): queF (B0CGY1)
- Brucella suis biovar 1 (strain 1330): queF (Q8G0B6)
- Buchnera aphidicola subsp. Schizaphis graminum (strain Sg): queF (Q8K9N6)
- Burkholderia ambifaria (strain ATCC BAA-244 / DSM 16087 / CCUG 44356 / LMG 19182 / AMMD) (Burkholderia cepacia (strain AMMD)): queF (Q0BBX9)
- Burkholderia ambifaria (strain MC40-6): queF (B1YWG4)
- Burkholderia cenocepacia (strain ATCC BAA-245 / DSM 16553 / LMG 16656 / NCTC 13227 / J2315 / CF5610) (Burkholderia cepacia (strain J2315)): queF (B4EBB9)
- Burkholderia cenocepacia (strain HI2424): queF (A0KAG0)
- Burkholderia lata (strain ATCC 17760 / DSM 23089 / LMG 22485 / NCIMB 9086 / R18194 / 383): queF (Q39D07)
- Burkholderia mallei (strain ATCC 23344): queF (Q62MP8)
- Burkholderia mallei (strain NCTC 10229): queF (A2S8K4)
- Burkholderia mallei (strain NCTC 10247): queF (A3MNT1)
- Burkholderia mallei (strain SAVP1): queF (A1V760)
- Burkholderia multivorans (strain ATCC 17616 / 249): queF (A9AFB4)
- Burkholderia orbicola (strain AU 1054): queF (Q1BTM9)
- Burkholderia orbicola (strain MC0-3): queF (B1JYK1)
- Burkholderia pseudomallei (strain 1106a): queF (A3NRI7)
- Burkholderia pseudomallei (strain 1710b): queF (Q3JW01)
- Burkholderia pseudomallei (strain 668): queF (A3N5U2)
- Burkholderia pseudomallei (strain K96243): queF (Q63XA4)
- Burkholderia thailandensis (strain ATCC 700388 / DSM 13276 / CCUG 48851 / CIP 106301 / E264): queF (Q2T144)
- Burkholderia vietnamiensis (strain G4 / LMG 22486) (Burkholderia cepacia (strain R1808)): queF (A4JHT1)
- Caldanaerobacter subterraneus subsp. tengcongensis (strain DSM 15242 / JCM 11007 / NBRC 100824 / MB4) (Thermoanaerobacter tengcongensis): queF (Q8R9P3)
- Caldicellulosiruptor bescii (strain ATCC BAA-1888 / DSM 6725 / KCTC 15123 / Z-1320) (Anaerocellum thermophilum): queF (B9MPS5)
- Campylobacter jejuni (strain RM1221): queF (Q5HS73)
- Campylobacter jejuni subsp. doylei (strain ATCC BAA-1458 / RM4099 / 269.97): queF (A7H668)
- Campylobacter jejuni subsp. jejuni serotype O:2 (strain ATCC 700819 / NCTC 11168): queF (Q9PLV4)
- Campylobacter jejuni subsp. jejuni serotype O:23/36 (strain 81-176): queF (A1W1X5)
- Campylobacter jejuni subsp. jejuni serotype O:6 (strain 81116 / NCTC 11828): queF (A8FP38)
- Campylobacter lari (strain RM2100 / D67 / ATCC BAA-1060): queF (B9KE89)
- Caulobacter sp. (strain K31): queF (B0T8W6)
- Caulobacter vibrioides (strain ATCC 19089 / CIP 103742 / CB 15) (Caulobacter crescentus): queF (Q9A515)
- Caulobacter vibrioides (strain NA1000 / CB15N) (Caulobacter crescentus): queF (B8H0X4)
- Chelativorans sp. (strain BNC1): queF (Q11L79)
- Chlorobaculum parvum (strain DSM 263 / NCIMB 8327) (Chlorobium vibrioforme subsp. thiosulfatophilum): queF (B3QM19)
- Chlorobaculum tepidum (strain ATCC 49652 / DSM 12025 / NBRC 103806 / TLS) (Chlorobium tepidum): queF (Q9F719)
- Chlorobium chlorochromatii (strain CaD3): queF (Q3APR5)
- Chlorobium luteolum (strain DSM 273 / BCRC 81028 / 2530) (Pelodictyon luteolum): queF (Q3B2F0)
- Chlorobium phaeobacteroides (strain BS1): queF (B3EMR0)
- Chlorobium phaeobacteroides (strain DSM 266 / SMG 266 / 2430): queF (A1BDZ0)
- Chlorobium phaeovibrioides (strain DSM 265 / 1930) (Prosthecochloris vibrioformis (strain DSM 265)): queF (A4SG19)
- Chloroherpeton thalassium (strain ATCC 35110 / GB-78): queF (B3QYB6)
- Chromobacterium violaceum (strain ATCC 12472 / DSM 30191 / JCM 1249 / CCUG 213 / NBRC 12614 / NCIMB 9131 / NCTC 9757 / MK): queF (Q7NRN0)
- Chromohalobacter israelensis (strain ATCC BAA-138 / DSM 3043 / CIP 106854 / NCIMB 13768 / 1H11) (Chromohalobacter salexigens): queF (Q1QXV0)
- Citrobacter koseri (strain ATCC BAA-895 / CDC 4225-83 / SGSC4696): queF (A8AP02)
- Colwellia psychrerythraea (strain 34H / ATCC BAA-681) (Vibrio psychroerythus): queF (Q47YB3)
- Coxiella burnetii (strain CbuG_Q212) (Coxiella burnetii (strain Q212)): queF (B6J2N7)
- Coxiella burnetii (strain CbuK_Q154) (Coxiella burnetii (strain Q154)): queF (B6J5I5)
- Coxiella burnetii (strain Dugway 5J108-111): queF (A9KEP6)
- Coxiella burnetii (strain RSA 331 / Henzerling II): queF (A9NAF9)
- Coxiella burnetii (strain RSA 493 / Nine Mile phase I): queF (Q83F02)
- Cronobacter sakazakii (strain ATCC BAA-894) (Enterobacter sakazakii): queF (A7MR08)
- Cupriavidus metallidurans (strain ATCC 43123 / DSM 2839 / NBRC 102507 / CH34) (Ralstonia metallidurans): queF (Q1LRI7)
- Cupriavidus necator (strain ATCC 17699 / DSM 428 / KCTC 22496 / NCIMB 10442 / H16 / Stanier 337) (Ralstonia eutropha): queF (Q0KEJ5)
- Cupriavidus pinatubonensis (strain JMP 134 / LMG 1197) (Cupriavidus necator (strain JMP 134)): queF (Q475Y9)
- Cupriavidus taiwanensis (strain DSM 17343 / BCRC 17206 / CCUG 44338 / CIP 107171 / LMG 19424 / R1) (Ralstonia taiwanensis (strain LMG 19424)): queF (B2AGY8)
- Dechloromonas aromatica (strain RCB): queF (Q47DJ9)
- Delftia acidovorans (strain DSM 14801 / SPH-1): queF (A9BNL9)
- Desulfotalea psychrophila (strain LSv54 / DSM 12343): queF (Q6ARX8)
- Desulfovibrio desulfuricans (strain ATCC 27774 / DSM 6949 / MB): queF (B8IYG6)
- Ectopseudomonas mendocina (strain ymp) (Pseudomonas mendocina): queF (A4XTL9)
- Elusimicrobium minutum (strain Pei191): queF (B2KDU6)
- Erwinia tasmaniensis (strain DSM 17950 / CFBP 7177 / CIP 109463 / NCPPB 4357 / Et1/99): queF (B2VFX1)
- Escherichia coli (strain 55989 / EAEC): queF (B7LEX4)
- Escherichia coli (strain ATCC 8739 / DSM 1576 / NBRC 3972 / NCIMB 8545 / WDCM 00012 / Crooks): queF (B1IU47)
- Escherichia coli (strain K12 / DH10B): queF (B1XDK3)
- Escherichia coli (strain K12 / MC4100 / BW2952): queF (C4ZZU9)
- Escherichia coli (strain K12): queF (Q46920)
- Escherichia coli (strain SE11): queF (B6I6J2)
- Escherichia coli (strain SMS-3-5 / SECEC): queF (B1LQY7)
- Escherichia coli (strain UTI89 / UPEC): queF (Q1R7P8)
- Escherichia coli O127:H6 (strain E2348/69 / EPEC): queF (B7UHL0)
- Escherichia coli O139:H28 (strain E24377A / ETEC): queF (A7ZQN7)
- Escherichia coli O157:H7: queF (Q8X6S9)
- Escherichia coli O157:H7 (strain EC4115 / EHEC): queF (B5Z3F9)
- Escherichia coli O17:K52:H18 (strain UMN026 / ExPEC): queF (B7N728)
- Escherichia coli O1:K1 / APEC: queF (A1AEY1)
- Escherichia coli O45:K1 (strain S88 / ExPEC): queF (B7MLB5)
- Escherichia coli O6:H1 (strain CFT073 / ATCC 700928 / UPEC): queF (Q8FEF7)
- Escherichia coli O6:K15:H31 (strain 536 / UPEC): queF (Q0TE64)
- Escherichia coli O7:K1 (strain IAI39 / ExPEC): queF (B7NVU2)
- Escherichia coli O8 (strain IAI1): queF (B7LXL0)
- Escherichia coli O81 (strain ED1a): queF (B7MZ90)
- Escherichia coli O9:H4 (strain HS): queF (A8A3S9)
- Escherichia fergusonii (strain ATCC 35469 / DSM 13698 / CCUG 18766 / IAM 14443 / JCM 21226 / LMG 7866 / NBRC 102419 / NCTC 12128 / CDC 0568-73): queF (B7LVW9)
- Exiguobacterium artemiae (strain DSM 17290 / CCUG 55495 / CIP 109462 / JCM 13490 / 255-15) (Exiguobacterium sibiricum): queF (B1YFM9)
- Exiguobacterium sp. (strain ATCC BAA-1283 / AT1b): queF (C4L0V1)
- Frankia casuarinae (strain DSM 45818 / CECT 9043 / HFP020203 / CcI3): queF (Q2J7K4)
- Geobacillus kaustophilus (strain HTA426): queF (Q5L1B7)
- Geobacillus thermodenitrificans (strain NG80-2): queF (A4ILP0)
- Gillisella ampelina (strain ATCC BAA-846 / DSM 112012 / S4) (Agrobacterium vitis): queF (B9JZM8)
- Glaesserella parasuis serovar 5 (strain SH0165) (Haemophilus parasuis): queF (B8F3V1)
- Gloeobacter violaceus (strain ATCC 29082 / PCC 7421): queF (Q7NFD3)
- Gloeothece citriformis (strain PCC 7424) (Cyanothece sp. (strain PCC 7424)): queF (B7KBA7)
- Gluconobacter oxydans (strain 621H) (Gluconobacter suboxydans): queF (Q5FT82)
- Granulibacter bethesdensis (strain ATCC BAA-1260 / CGDNIH1): queF (Q0BVG3)
- Haemophilus ducreyi (strain 35000HP / ATCC 700724): queF (Q7VL22)
- Haemophilus influenzae (strain 86-028NP): queF (Q4QK45)
- Haemophilus influenzae (strain ATCC 51907 / DSM 11121 / KW20 / Rd): queF (P44153)
- Haemophilus influenzae (strain PittEE): queF (A5UBU4)
- Haemophilus influenzae (strain PittGG): queF (A5UF26)
- Hahella chejuensis (strain KCTC 2396): queF (Q2SDT2)
- Halalkalibacterium halodurans (strain ATCC BAA-125 / DSM 18197 / FERM 7344 / JCM 9153 / C-125) (Bacillus halodurans): queF (Q9KAP6)
- Halorhodospira halophila (strain DSM 244 / SL1) (Ectothiorhodospira halophila (strain DSM 244 / SL1)): queF (A1WY83)
- Helicobacter acinonychis (strain Sheeba): queF (Q17ZN4)
- Helicobacter pylori (strain ATCC 700392 / 26695) (Campylobacter pylori): queF (O25959)
- Helicobacter pylori (strain DSM 105292 / G27): queF (B5Z935)
- Helicobacter pylori (strain HPAG1): queF (Q1CRL6)
- Helicobacter pylori (strain J99 / ATCC 700824) (Campylobacter pylori J99): queF (Q9ZJJ9)
- Helicobacter pylori (strain P12): queF (B6JNQ5)
- Helicobacter pylori (strain Shi470): queF (B2UVF4)
- Histophilus somni (strain 129Pt) (Haemophilus somnus): queF (Q0I3L5)
- Histophilus somni (strain 2336) (Haemophilus somnus): queF (B0UU49)
- Hydrogenovibrio crunogenus (strain DSM 25203 / XCL-2) (Thiomicrospira crunogena): queF (Q31DJ4)
- Hyphomonas neptunium (strain ATCC 15444): queF (Q0C137)
- Idiomarina loihiensis (strain ATCC BAA-735 / DSM 15497 / L2-TR): queF (Q5QW08)
- Klebsiella pneumoniae subsp. pneumoniae (strain ATCC 700721 / MGH 78578): queF (A6TD67)
- Klebsiella variicola (strain 342) (Klebsiella pneumoniae): queF (B5XV05)
- Legionella pneumophila (strain Corby): queF (A5IGU1)
- Legionella pneumophila (strain Lens): queF (Q5WYT2)
- Legionella pneumophila (strain Paris): queF (Q5X7D5)
- Leptospira borgpetersenii serovar Hardjo-bovis (strain JB197): queF (Q04RM8)
- Leptospira borgpetersenii serovar Hardjo-bovis (strain L550): queF (Q051Z3)
- Leptospira interrogans serogroup Icterohaemorrhagiae serovar Lai (strain 56601): queF (Q8F4F6)
- Leptospira interrogans serogroup Icterohaemorrhagiae serovar copenhageni (strain Fiocruz L1-130): queF (Q72RB6)
- Macrococcoides caseolyticum (strain JCSC5402) (Macrococcus caseolyticus): queF (B9EAC6)
- Magnetococcus marinus (strain ATCC BAA-1437 / JCM 17883 / MC-1): queF (A0LD64)
- Mannheimia succiniciproducens (strain KCTC 0769BP / MBEL55E): queF (Q65TN4)
- Maricaulis maris (strain MCS10) (Caulobacter maris): queF (Q0AQT4)
- Mesorhizobium japonicum (strain LMG 29417 / CECT 9101 / MAFF 303099) (Mesorhizobium loti (strain MAFF 303099)): queF (Q983K4)
- Methylobacillus flagellatus (strain ATCC 51484 / DSM 6875 / VKM B-1610 / KT): queF (Q1H1G9)
- Methylocella silvestris (strain DSM 15510 / CIP 108128 / LMG 27833 / NCIMB 13906 / BL2): queF (B8EJT0)
- Methylococcus capsulatus (strain ATCC 33009 / NCIMB 11132 / Bath): queF (Q604U5)
- Methylorubrum extorquens (strain CM4 / NCIMB 13688) (Methylobacterium extorquens): queF (B7KRB3)
- Methylorubrum extorquens (strain PA1) (Methylobacterium extorquens): queF (A9W6G8)
- Methylorubrum populi (strain ATCC BAA-705 / NCIMB 13946 / BJ001) (Methylobacterium populi): queF (B1ZEJ7)
- Microcystis aeruginosa (strain NIES-843 / IAM M-2473): queF (B0JPS9)
- Neisseria gonorrhoeae (strain ATCC 700825 / FA 1090): queF (Q5F678)
- Neisseria gonorrhoeae (strain NCCP11945): queF (B4RNP9)
- Neisseria meningitidis serogroup A / serotype 4A (strain DSM 15465 / Z2491): queF (Q9JSR7)
- Neisseria meningitidis serogroup B (strain ATCC BAA-335 / MC58): queF (Q9K161)
- Neisseria meningitidis serogroup C / serotype 2a (strain ATCC 700532 / DSM 15464 / FAM18): queF (A1KVW5)
- Nitratidesulfovibrio vulgaris (strain ATCC 29579 / DSM 644 / CCUG 34227 / NCIMB 8303 / VKM B-1760 / Hildenborough) (Desulfovibrio vulgaris): queF (Q72DG6)
- Nitratidesulfovibrio vulgaris (strain DP4) (Desulfovibrio vulgaris): queF (A1VF25)
- Nitratiruptor sp. (strain SB155-2): queF (A6Q0W4)
- Nitrobacter hamburgensis (strain DSM 10229 / NCIMB 13809 / X14): queF (Q1QMJ0)
- Nitrobacter winogradskyi (strain ATCC 25391 / DSM 10237 / CIP 104748 / NCIMB 11846 / Nb-255): queF (Q3SRK3)
- Nitrosococcus oceani (strain ATCC 19707 / BCRC 17464 / JCM 30415 / NCIMB 11848 / C-107): queF (Q3JAH8)
- Nitrosomonas europaea (strain ATCC 19718 / CIP 103999 / KCTC 2705 / NBRC 14298): queF (Q82SM6)
- Nitrosomonas eutropha (strain DSM 101675 / C91 / Nm57): queF (Q0AE87)
- Nitrosospira multiformis (strain ATCC 25196 / NCIMB 11849 / C 71): queF (Q2YBC0)
- Nostoc sp. (strain PCC 7120 / SAG 25.82 / UTEX 2576): queF (Q8YXQ0)
- Novosphingobium aromaticivorans (strain ATCC 700278 / DSM 12444 / CCUG 56034 / CIP 105152 / NBRC 16084 / F199): queF (Q2G586)
- Oceanobacillus iheyensis (strain DSM 14371 / CIP 107618 / JCM 11309 / KCTC 3954 / HTE831): queF (Q8EPA3)
- Parabacteroides distasonis (strain ATCC 8503 / DSM 20701 / CIP 104284 / JCM 5825 / NCTC 11152): queF (A6LIT0)
- Paraburkholderia phymatum (strain DSM 17167 / CIP 108236 / LMG 21445 / STM815) (Burkholderia phymatum): queF (B2JCU2)
- Paraburkholderia phytofirmans (strain DSM 17436 / LMG 22146 / PsJN) (Burkholderia phytofirmans): queF (B2SX29)
- Paraburkholderia xenovorans (strain LB400): queF (Q145P6)
- Paracidovorax citrulli (strain AAC00-1) (Acidovorax citrulli): queF (A1TLC4)
- Paracoccus denitrificans (strain Pd 1222): queF (A1B9Q2)
- Paramagnetospirillum magneticum (strain ATCC 700264 / AMB-1) (Magnetospirillum magneticum): queF (Q2W992)
- Parasynechococcus marenigrum (strain WH8102): queF (Q7U8Z6)
- Parvibaculum lavamentivorans (strain DS-1 / DSM 13023 / NCIMB 13966): queF (A7HXX4)
- Pasteurella multocida (strain Pm70): queF (Q9CNF6)
- Pectobacterium atrosepticum (strain SCRI 1043 / ATCC BAA-672) (Erwinia carotovora subsp. atroseptica): queF (Q6D8F4)
- Pectobacterium carotovorum subsp. carotovorum (strain PC1): queF (C6DAH4)
- Pelodictyon phaeoclathratiforme (strain DSM 5477 / BU-1): queF (B4SDY9)
- Photobacterium profundum (strain SS9): queF (Q6LN10)
- Photorhabdus laumondii subsp. laumondii (strain DSM 15139 / CIP 105565 / TT01) (Photorhabdus luminescens subsp. laumondii): queF (Q7N8Q7)
- Polaromonas naphthalenivorans (strain CJ2): queF (A1VS34)
- Polaromonas sp. (strain JS666 / ATCC BAA-500): queF (Q126D2)
- Porphyromonas gingivalis (strain ATCC 33277 / DSM 20709 / CIP 103683 / JCM 12257 / NCTC 11834 / 2561): queF (B2RJW0)
- Porphyromonas gingivalis (strain ATCC BAA-308 / W83): queF (Q7MUX8)
- Prochlorococcus marinus (strain AS9601): queF (A2BT35)
- Prochlorococcus marinus (strain MIT 9215): queF (A8G6W1)
- Prochlorococcus marinus (strain MIT 9301): queF (A3PEU9)
- Prochlorococcus marinus (strain MIT 9303): queF (A2C6W2)
- Prochlorococcus marinus (strain MIT 9312): queF (Q318T1)
- Prochlorococcus marinus (strain MIT 9313): queF (Q7V5R6)
- Prochlorococcus marinus (strain MIT 9515): queF (A2BYI6)
- Prochlorococcus marinus (strain NATL2A): queF (Q46J47)
- Prochlorococcus marinus (strain SARG / CCMP1375 / SS120): queF (Q7VA53)
- Prochlorococcus marinus subsp. pastoris (strain CCMP1986 / NIES-2087 / MED4): queF (Q7V027)
- Prosthecochloris aestuarii (strain DSM 271 / SK 413): queF (B4S5H3)
- Proteus mirabilis (strain HI4320): queF (B4F2E4)
- Pseudoalteromonas translucida (strain TAC 125): queF (Q3IIT0)
- Pseudomonas aeruginosa (strain ATCC 15692 / DSM 22644 / CIP 104116 / JCM 14847 / LMG 12228 / 1C / PRS 101 / PAO1): queF (Q9I037)
- Pseudomonas aeruginosa (strain LESB58): queF (B7UWN0)
- Pseudomonas aeruginosa (strain UCBPP-PA14): queF (Q02NW3)
- Pseudomonas entomophila (strain DSM 28517 / CCUG 61470 / CECT 7985 / L48): queF (Q1I7F9)
- Pseudomonas fluorescens (strain ATCC BAA-477 / NRRL B-23932 / Pf-5): queF (Q4KF97)
- Pseudomonas fluorescens (strain Pf0-1): queF (Q3K9G4)
- Pseudomonas fluorescens (strain SBW25): queF (C3K5H2)
- Pseudomonas paraeruginosa (strain DSM 24068 / PA7) (Pseudomonas aeruginosa (strain PA7)): queF (A6V3T3)
- Pseudomonas putida (strain ATCC 47054 / DSM 6125 / CFBP 8728 / NCIMB 11950 / KT2440): queF (Q88KX9)
- Pseudomonas putida (strain ATCC 700007 / DSM 6899 / JCM 31910 / BCRC 17059 / LMG 24140 / F1): queF (A5W6E6)
- Pseudomonas putida (strain GB-1): queF (B0KH99)
- Pseudomonas putida (strain W619): queF (B1J615)
- Pseudomonas savastanoi pv. phaseolicola (strain 1448A / Race 6) (Pseudomonas syringae pv. phaseolicola (strain 1448A / Race 6)): queF (Q48KI2)
- Pseudomonas syringae pv. syringae (strain B728a): queF (Q4ZV71)
- Pseudomonas syringae pv. tomato (strain ATCC BAA-871 / DC3000): queF (Q884I1)
- Psychrobacter arcticus (strain DSM 17307 / VKM B-2377 / 273-4): queF (Q4FUL7)
- Psychrobacter cryohalolentis (strain ATCC BAA-1226 / DSM 17306 / VKM B-2378 / K5): queF (Q1QDK8)
- Psychromonas ingrahamii (strain DSM 17664 / CCUG 51855 / 37): queF (A1SYB5)
- Ralstonia nicotianae (strain ATCC BAA-1114 / GMI1000) (Ralstonia solanacearum): queF (Q8Y288)
- Rhizobium etli (strain ATCC 51251 / DSM 11541 / JCM 21823 / NBRC 15573 / CFN 42): queF (Q2K5P8)
- Rhizobium etli (strain CIAT 652): queF (B3PV52)
- Rhizobium johnstonii (strain DSM 114642 / LMG 32736 / 3841) (Rhizobium leguminosarum bv. viciae): queF (Q1MDH2)
- Rhizobium leguminosarum bv. trifolii (strain WSM2304): queF (B5ZY95)
- Rhizobium meliloti (strain 1021) (Ensifer meliloti) (Sinorhizobium meliloti): queF (Q92N45)
- Rhizobium rhizogenes (strain K84 / ATCC BAA-868) (Agrobacterium radiobacter): queF (B9J7E0)
- Rhodopirellula baltica (strain DSM 10527 / NCIMB 13988 / SH1): queF (Q7UVG9)
- Rhodopseudomonas palustris (strain ATCC BAA-98 / CGA009): queF (Q6N5U5)
- Rhodopseudomonas palustris (strain BisA53): queF (Q07NE0)
- Rhodopseudomonas palustris (strain BisB18): queF (Q215A3)
- Rhodopseudomonas palustris (strain BisB5): queF (Q136E4)
- Rhodopseudomonas palustris (strain HaA2): queF (Q2IWC9)
- Rhodopseudomonas palustris (strain TIE-1): queF (B3Q6L1)
- Rickettsia africae (strain ESF-5): queF (C3PMB3)
- Rickettsia akari (strain Hartford): queF (A8GM19)
- Rickettsia bellii (strain OSU 85-389): queF (A8GUI9)
- Rickettsia bellii (strain RML369-C): queF (Q1RGY9)
- Rickettsia canadensis (strain McKiel): queF (A8EXD9)
- Rickettsia conorii (strain ATCC VR-613 / Malish 7): queF (Q92JG5)
- Rickettsia felis (strain ATCC VR-1525 / URRWXCal2) (Rickettsia azadi): queF (Q4UNF0)
- Rickettsia massiliae (strain Mtu5): queF (A8F0H9)
- Rickettsia prowazekii (strain Madrid E): queF (Q9ZE74)
- Rickettsia rickettsii (strain Iowa): queF (B0BW26)
- Rickettsia rickettsii (strain Sheila Smith): queF (A8GQN6)
- Rickettsia typhi (strain ATCC VR-144 / Wilmington): queF (Q68XU6)
- Ruegeria pomeroyi (strain ATCC 700808 / DSM 15171 / DSS-3) (Silicibacter pomeroyi): queF (Q5LM10)
- Ruegeria sp. (strain TM1040) (Silicibacter sp.): queF (Q1GEZ0)
- Ruthia magnifica subsp. Calyptogena magnifica: queF (A1AWC8)
- Saccharophagus degradans (strain 2-40 / ATCC 43961 / DSM 17024): queF (Q21LJ5)
- Salmonella agona (strain SL483): queF (B5F4R2)
- Salmonella arizonae (strain ATCC BAA-731 / CDC346-86 / RSK2980): queF (A9MSB5)
- Salmonella choleraesuis (strain SC-B67): queF (Q57KE9)
- Salmonella dublin (strain CT_02021853): queF (B5FTX0)
- Salmonella enteritidis PT4 (strain P125109): queF (B5QWQ2)
- Salmonella gallinarum (strain 287/91 / NCTC 13346): queF (B5RDU6)
- Salmonella heidelberg (strain SL476): queF (B4TG16)
- Salmonella newport (strain SL254): queF (B4T4W1)
- Salmonella paratyphi A (strain AKU_12601): queF (B5BF23)
- Salmonella paratyphi A (strain ATCC 9150 / SARB42): queF (Q5PEK0)
- Salmonella paratyphi B (strain ATCC BAA-1250 / SPB7): queF (A9N2H7)
- Salmonella paratyphi C (strain RKS4594): queF (C0PXF6)
- Salmonella schwarzengrund (strain CVM19633): queF (B4TUI7)
- Salmonella typhi: queF (Q8Z437)
- Salmonella typhimurium (strain LT2 / SGSC1412 / ATCC 700720): queF (Q8ZMD3)
- Shewanella baltica (strain OS223): queF (B8E7T7)
- Shewanella denitrificans (strain OS217 / ATCC BAA-1090 / DSM 15013): queF (Q12P28)
- Shewanella frigidimarina (strain NCIMB 400): queF (Q085G4)
- Shewanella oneidensis (strain ATCC 700550 / JCM 31522 / CIP 106686 / LMG 19005 / NCIMB 14063 / MR-1): queF (Q8EGJ4)
- Shewanella sp. (strain MR-4): queF (Q0HGT5)
- Shewanella sp. (strain MR-7): queF (Q0HT42)
- Shigella boydii serotype 18 (strain CDC 3083-94 / BS512): queF (B2TZD9)
- Shigella boydii serotype 4 (strain Sb227): queF (Q31XJ6)
- Shigella dysenteriae serotype 1 (strain Sd197): queF (Q32CC4)
- Shigella flexneri: queF (Q83JW9)
- Shigella flexneri serotype 5b (strain 8401): queF (Q0T1R0)
- Shigella sonnei (strain Ss046): queF (Q3YY62)
- Shouchella clausii (strain KSM-K16) (Alkalihalobacillus clausii): queF (Q5WG44)
- Sinorhizobium fredii (strain NBRC 101917 / NGR234): queF (C3MFQ1)
- Sinorhizobium medicae (strain WSM419) (Ensifer medicae): queF (A6UBU5)
- Sodalis glossinidius (strain morsitans): queF (Q2NRK0)
- Staphylococcus aureus (strain COL): queF (Q5HHU4)
- Staphylococcus aureus (strain JH1): queF (A6TZK7)
- Staphylococcus aureus (strain JH9): queF (A5IQT1)
- Staphylococcus aureus (strain MRSA252): queF (Q6GIR3)
- Staphylococcus aureus (strain MSSA476): queF (Q6GBA2)
- Staphylococcus aureus (strain MW2): queF (Q7A1H9)
- Staphylococcus aureus (strain Mu3 / ATCC 700698): queF (A7WZL5)
- Staphylococcus aureus (strain Mu50 / ATCC 700699): queF (Q99VP5)
- Staphylococcus aureus (strain N315): queF (Q7A6T4)
- Staphylococcus aureus (strain NCTC 8325 / PS 47): queF (Q2G081)
- Staphylococcus aureus (strain Newman): queF (A6QF37)
- Staphylococcus aureus (strain USA300 / TCH1516): queF (A8Z000)
- Staphylococcus aureus (strain USA300): queF (Q2FIR2)
- Staphylococcus aureus (strain bovine RF122 / ET3-1): queF (Q2YSK2)
- Staphylococcus epidermidis (strain ATCC 12228 / FDA PCI 1200): queF (Q8CTG5)
- Staphylococcus epidermidis (strain ATCC 35984 / DSM 28319 / BCRC 17069 / CCUG 31568 / BM 3577 / RP62A): queF (Q5HR02)
- Staphylococcus haemolyticus (strain JCSC1435): queF (Q4L4F1)
- Staphylococcus saprophyticus subsp. saprophyticus (strain ATCC 15305 / DSM 20229 / NCIMB 8711 / NCTC 7292 / S-41): queF (Q49VS6)
- Stenotrophomonas maltophilia (strain K279a): queF (B2FJS1)
- Stenotrophomonas maltophilia (strain R551-3): queF (B4SLB7)
- Streptococcus mutans serotype c (strain ATCC 700610 / UA159): queF (Q8DUL0)
- Streptococcus pneumoniae (strain ATCC BAA-255 / R6): queF (Q8DNP8)
- Streptococcus pneumoniae serotype 4 (strain ATCC BAA-334 / TIGR4): queF (Q97P67)
- Streptococcus thermophilus (strain ATCC BAA-250 / LMG 18311): queF (Q5M4S2)
- Streptococcus thermophilus (strain ATCC BAA-491 / LMD-9): queF (Q03L13)
- Streptococcus thermophilus (strain CNRZ 1066): queF (Q5M061)
- Sulfurimonas denitrificans (strain ATCC 33889 / DSM 1251) (Thiomicrospira denitrificans (strain ATCC 33889 / DSM 1251)): queF (Q30UP6)
- Sulfurovum sp. (strain NBC37-1): queF (A6Q6J0)
- Synechococcus elongatus (strain ATCC 33912 / PCC 7942 / FACHB-805) (Anacystis nidulans R2): queF (Q8GJN6)
- Synechococcus sp. (strain ATCC 27144 / PCC 6301 / SAUG 1402/1) (Anacystis nidulans): queF (Q5MZT0)
- Synechococcus sp. (strain CC9605): queF (Q3AHI8)
- Synechococcus sp. (strain CC9902): queF (Q3AZN8)
- Synechocystis sp. (strain ATCC 27184 / PCC 6803 / Kazusa): queF (Q55978)
- Syntrophobacter fumaroxidans (strain DSM 10017 / MPOB): queF (A0LJR4)
- Syntrophus aciditrophicus (strain SB): queF (Q2LTJ0)
- Teredinibacter turnerae (strain ATCC 39867 / T7901): queF (C5BR59)
- Thermoanaerobacter pseudethanolicus (strain ATCC 33223 / 39E) (Clostridium thermohydrosulfuricum): queF (B0KAC5)
- Thermoanaerobacter sp. (strain X514): queF (B0K421)
- Thermomicrobium roseum (strain ATCC 27502 / DSM 5159 / P-2): queF (B9L0W9)
- Thermosynechococcus vestitus (strain NIES-2133 / IAM M-273 / BP-1): queF (Q8DMA3)
- Thermotoga maritima (strain ATCC 43589 / DSM 3109 / JCM 10099 / NBRC 100826 / MSB8): queF (Q9WZP8)
- Thermotoga petrophila (strain ATCC BAA-488 / DSM 13995 / JCM 10881 / RKU-1): queF (A5IIZ4)
- Thermotoga sp. (strain RQ2): queF (B1LCN9)
- Thioalkalivibrio sulfidiphilus (strain HL-EbGR7): queF (B8GTL3)
- Thiobacillus denitrificans (strain ATCC 25259 / T1): queF (Q3SJI1)
- Tolumonas auensis (strain DSM 9187 / NBRC 110442 / TA 4): queF (C4L9Z3)
- Trichodesmium erythraeum (strain IMS101): queF (Q113I7)
- Trichormus variabilis (strain ATCC 29413 / PCC 7937) (Anabaena variabilis): queF (Q3M4S2)
- Verminephrobacter eiseniae (strain EF01-2): queF (A1WS75)
- Vesicomyosocius okutanii subsp. Calyptogena okutanii (strain HA): queF (A5CWU3)
- Vibrio atlanticus (strain LGP32) (Vibrio splendidus (strain Mel32)): queF (B7VIV4)
- Vibrio campbellii (strain ATCC BAA-1116): queF (A7MYB6)
- Vibrio cholerae serotype O1 (strain ATCC 39315 / El Tor Inaba N16961): queF (Q9KTK0)
- Vibrio parahaemolyticus serotype O3:K6 (strain RIMD 2210633): queF (Q87RS6)
- Vibrio vulnificus (strain CMCP6): queF (Q8DFB8)
- Vibrio vulnificus (strain YJ016): queF (Q7MN30)
- Wolinella succinogenes (strain ATCC 29543 / DSM 1740 / CCUG 13145 / JCM 31913 / LMG 7466 / NCTC 11488 / FDC 602W) (Vibrio succinogenes): queF (Q7MSY1)
- Xanthomonas campestris pv. campestris (strain 8004): queF (Q4UPX6)
- Xanthomonas campestris pv. campestris (strain ATCC 33913 / DSM 3586 / NCPPB 528 / LMG 568 / P 25): queF (Q8P4C5)
- Xanthomonas campestris pv. campestris (strain B100): queF (B0RWU6)
- Xanthomonas citri pv. citri (strain 306): queF (Q8PFX6)
- Xanthomonas euvesicatoria pv. vesicatoria (strain 85-10) (Xanthomonas campestris pv. vesicatoria): queF (Q3BNG9)
- Xanthomonas oryzae pv. oryzae (strain KACC10331 / KXO85): queF (Q5GV34)
- Xanthomonas oryzae pv. oryzae (strain MAFF 311018): queF (Q2NYB8)
- Xanthomonas oryzae pv. oryzae (strain PXO99A): queF (B2SKC6)
- Xylella fastidiosa (strain 9a5c): queF (Q9PAW2)
- Xylella fastidiosa (strain M12): queF (B0U3N1)
- Xylella fastidiosa (strain M23): queF (B2I6I8)
- Xylella fastidiosa (strain Temecula1 / ATCC 700964): queF (Q87BP7)
- Yersinia enterocolitica serotype O:8 / biotype 1B (strain NCTC 13174 / 8081): queF (A1JP94)
- Yersinia pestis: queF (Q8ZH75)
- Yersinia pestis (strain Pestoides F): queF (A4TLA2)
- Yersinia pestis bv. Antiqua (strain Angola): queF (A9R2J3)
- Yersinia pestis bv. Antiqua (strain Antiqua): queF (Q1CAP6)
- Yersinia pestis bv. Antiqua (strain Nepal516): queF (Q1CFD5)
- Yersinia pseudotuberculosis serotype I (strain IP32953): queF (Q667I0)
- Yersinia pseudotuberculosis serotype IB (strain PB1/+): queF (B2JZ44)
- Yersinia pseudotuberculosis serotype O:1b (strain IP 31758): queF (A7FFG0)
- Yersinia pseudotuberculosis serotype O:3 (strain YPIII): queF (B1JQF1)
- Zymomonas mobilis subsp. mobilis (strain ATCC 31821 / ZM4 / CP4): queF (Q5NQQ4)

This is EC 1.7.1.13, preQ1 synthase.
Other names: 7-cyano-7-deazaguanine reductase; preQ0 oxidoreductase; preQ0 reductase
Class: Oxidoreductases (EC 1.-.-.-) > Acting on other nitrogenous compounds as donors (EC 1.7.-.-) > With NAD(+) or NADP(+) as acceptor (EC 1.7.1.-)
Comments:
- The reaction occurs in the reverse direction.
- This enzyme catalyzes one of the early steps in the synthesis of queosine (Q-tRNA), and is followed by the action of EC 2.4.2.29.
- Queosine is found in the wobble position of tRNAGUN in eukaryotes and bacteria and is thought to be involved in translational modulation.
